PLEKHG2: pathway-derived functional interactions
Reactome functional interaction network. Organism: Homo sapiens.

- PLEKHG2 acts on [catalysis] RAC1, RHOA, RHOB, RHOC.